Organism: Homo sapiens
Source: DisGeNet, disease

Members (12):
ATF4, BAG1, CDH1, CLDN4, ERBB2, NF2, NHERF1, PTGER1, PTGS2, SERPINB5, SMAD4, SOD2

Category: Mammary Ductal Carcinoma